# (GlcNAc)1 (Man)6
KEGG glycan G01457

[Properties]
* Mass: 1194.1
* Composition: (GlcNAc)1 (Man)6

[Cross-references]
* CCSD
* :
* 1352
* 4318
* 4344
* 8668
* 9212
* 9787
* GlyTouCan:
* G27720WY
* JCGGDB:
* JCGG-STR008748
